TNFSF13B (tumor necrosis factor (ligand) superfamily, member 13b)
Signalling relations curated in SPIKE. Organism: Homo sapiens.

Downstream: TNFSF13B activates (+) MAP3K14 by physical interaction [Perkins 2007, PMID 17183360]
Interacts with: TNFRSF13B (Y2H) [PMID 10801128, 17145710]; TNFRSF17 (Y2H) [PMID 10801128, 17145710]